MNXR155686: Deoxycholic acid 3-sulfate ABC bile acid transporter

Reaction: Deoxycholic acid 3-sulfate [side 1] + H(+) [side 2] + ADP [side 2] + phosphate [side 2] = Deoxycholic acid 3-sulfate [side 2] + ATP [side 2] + H2O [side 2]
Mass and charge balanced. Transport between compartments.
Compounds:
- Deoxycholic acid 3-sulfate (MNXM1092802; biggM:dca3s)
- H(+) (MNXM1; mnx:PROTON), H, charge 1, SMILES [H+]
- ADP (MNXM40333; chebi:456216), C10H12N5O10P2, charge -3, SMILES NC1=NC=NC2=C1N=CN2[C@@H]1O[C@H](COP(=O)([O-])OP(=O)([O-])[O-])[C@@H](O)[C@H]1O
- phosphate (MNXM9; chebi:43474), HO4P, charge -2, SMILES [H]OP(=O)([O-])[O-]
- ATP (MNXM3; chebi:30616), C10H12N5O13P3, charge -4, SMILES NC1=NC=NC2=C1N=CN2[C@@H]1O[C@H](COP(=O)([O-])OP(=O)([O-])OP(=O)([O-])[O-])[C@@H](O)[C@H]1O
- H2O (WATER; mnx:WATER), H2O, charge 0, SMILES [H]O[H]

The same reaction in each source database:
- BiGG DCA3Sabc (Deoxycholic acid 3-sulfate ABC bile acid transporter): ADP C10H12N5O10P2 [cytosol] + H+ [cytosol] + Phosphate [cytosol] + Deoxycholic acid 3-sulfate [extracellular] = ATP C10H12N5O13P3 [cytosol] + H2O H2O [cytosol] + Deoxycholic acid 3-sulfate [cytosol]
